Pathway figure: Signaling pathways involved in head and neck cancer
Paper: A new analysis approach of epidermal growth factor receptor pathway activation patterns provides insights into cetuximab resistance mechanisms in head and neck cancer. Silvia von der Heyde, et al. BMC Med. 2012;10:43-43. PMC3366885, F1
Candidate Homo sapiens genes, from OCR of the figure and alias matching: EGFR, ERBB2, ERBB3, STAT3, GRB2, PDK1, BAD, SP1, MYC, TF, SET

Caption: Signaling pathways involved in head and neck cancer. The main pathways contributing to signaling in head and neck cancer, that is, NOTCH, RAS, AKT, TGF-β and STAT, are depicted in an abstract manner including only most relevant cellular components in this context. Activation is induced via binding of ligands to extracellular receptor parts, resulting in intracellular phosphorylation cascades leading to transcription of certain gene sets (numbers correspond to gene set sizes in Fertig et al. []) related to individual transcription factors or whole pathways (total number of targets quoted in brackets).
